2α,7β-dihydroxylation of taxusin

Organisms with evidence: Taxus cuspidata, Taxus canadensis
Source: MetaCyc

Reaction steps:
1. taxusin + oxygen + a reduced [NADPH-hemoprotein reductase] => 7β-hydroxytaxusin + an oxidized [NADPH-hemoprotein reductase] + H2O (EC 1.14.14.182; RXN-12885)
   enzyme: taxoid 7β-hydroxylase [Taxus cuspidata], encoded by T7BOH (Q6JTJ0)
2. 7β-hydroxytaxusin + a reduced [NADPH-hemoprotein reductase] + oxygen => 2α, 7β-dihydroxytaxusin + an oxidized [NADPH-hemoprotein reductase] + H2O (EC 1.14.14.183; RXN-13487)
   enzyme: taxoid 2α-hydroxylase [Taxus canadensis], encoded by T2AOH (Q6JD68)
3. taxusin + a reduced [NADPH-hemoprotein reductase] + oxygen => 2α-hydroxytaxusin + an oxidized [NADPH-hemoprotein reductase] + H2O (EC 1.14.14.183; RXN-13486)
   enzyme: taxoid 2α-hydroxylase [Taxus canadensis], encoded by T2AOH (Q6JD68)
4. 2α-hydroxytaxusin + a reduced [NADPH-hemoprotein reductase] + oxygen => 2α, 7β-dihydroxytaxusin + an oxidized [NADPH-hemoprotein reductase] + H2O (EC 1.14.14.182; RXN-13488)
   enzyme: taxoid 7β-hydroxylase [Taxus cuspidata], encoded by T7BOH (Q6JTJ0)

Genes (2): T7BOH, T2AOH

Identifier: PWY-7065
Synonyms: 2α,7β-dihydroxylation of taxusin
Pathway class: Diterpenoid Biosynthesis
Linked pathways: taxusin -> taxol biosynthesis
Expected taxonomic range: Coniferales
Expected taxonomic range: Pinidae
